Anthocyanin biosynthesis in Salvia splendens (Scarlet sage)

Class: Pigment biosynthesis

Member: Malonyl-coenzyme:anthocyanin 5-O-glucoside-6'''-O-malonyltransferase, gene 5MAT1, UniProt Q8W1W9, EC 2.3.1.172
  pelargonidin 3-O-(6-O-[(E)-caffeoyl]-beta-D-glucoside) 5-O-beta-D-glucoside + malonyl-CoA = 4'''-demalonylsalvianin + CoA [RHEA:21988] PMID:11598135
  Regulation: Completely inhibited by 10 mM p-coumaric acid, this inhibition is rapid, reversible and non-competitive. Completely inhibited by 0.1 mM Cu(2+), 0.1 mM Hg(2+) and 10 mM caffeic acid. Partially inhibited by 5 mM N-ethylmaleimide, 1 mM diethylpyrocarbonate and 1 mM acetyl-CoA.
Member: Pelargonidin 3-O-(6-caffeoylglucoside) 5-O-(6-O-malonylglucoside) 4'''-malonyltransferase, UniProt Q6TXD2, EC 2.3.1.214
  4'''-demalonylsalvianin + malonyl-CoA = salvianin + CoA [RHEA:35515] PMID:15165190
  Regulation: Inhibited by the following metal ions: Cd(2+), Cu(2+), Fe(2+), Hg(2+) and Zn(2+). Activity is strongly inhibited by CoA-SH and partially inhibited by acetyl-CoA, caffeic acid and bisdemalonylsalvianin.
  Evidence for the pathway: experimental (PMID:15165190)
